phenylacetyl-CoA:L-glutamine alpha-N-phenylacetyltransferase
KEGG reaction R02576

## Equation
Phenylacetyl-CoA + L-Glutamine <=> CoA + Phenylacetylglutamine

## Compounds
  CoA (C00010, C21H36N7O16P3S)
  L-Glutamine (C00064, C5H10N2O3)
  Phenylacetyl-CoA (C00582, C29H42N7O17P3S)
  Phenylacetylglutamine (C04148, C13H16N2O4)

## Substrate-product pairs
  CoA / Phenylacetyl-CoA (RC00004)
  L-Glutamine / Phenylacetylglutamine (RC00064)
  Phenylacetyl-CoA / Phenylacetylglutamine (RC02867)

## Pathways
  Phenylalanine metabolism (map00360)

## Enzymes
  glutamine N-phenylacetyltransferase (EC 2.3.1.14)

## Cross-references
  RHEA: 21847
